Regulon: CBF1 regulon
Species: Saccharomyces cerevisiae S288C
Database: Gene Ontology annotations (SGD)
Regulator gene: S000003821, Cbf1p

Targets (1):
- MET16 (S000006371), phosphoadenylyl-sulfate reductase (thioredoxin): target of RNA polymerase II cis-regulatory region sequence-specific DNA binding, direct assay, PMID 8665859
